# 3-sulfinopropanoyl-CoA desulfinase
KEGG ortholog K19966
Symbol: acdDPN7
EC: 3.13.1.4

Functional classification
- KEGG Orthology (KO) > Not Included in Pathway or Brite > Unclassified: metabolism > Enzymes with EC numbers
- Enzymes > 3. Hydrolases > 3.13  Acting on carbon-sulfur bonds > 3.13.1  Acting on carbon-sulfur bonds > 3.13.1.4  3-sulfinopropanoyl-CoA desulfinase

References
- Schurmann M et al. A novel 3-sulfinopropionyl coenzyme A (3SP-CoA) desulfinase from Advenella mimigardefordensis strain DPN7T acting as a key enzyme during catabolism of 3,3'-dithiodipropionic acid is a member of the acyl-CoA dehydrogenase superfamily. J Bacteriol 195:1538-51 (2013) PMID:23354747
